Reaction: (Z)-3-aminoacrylate + H(+) + carbamate = (Z)-3-ureidoacrylate + H2O
Mass and charge balanced.
Compounds:
- (Z)-3-aminoacrylate (MNXM162288; chebi:59894), C3H4NO2, charge -1, SMILES N/C=C\C(=O)[O-]
- H(+) (MNXM1; mnx:PROTON), H, charge 1, SMILES [H+]
- carbamate (MNXM742; chebi:13941), CH2NO2, charge -1, SMILES [H]N([H])C(=O)[O-]
- (Z)-3-ureidoacrylate (MNXM4213; chebi:59891), C4H5N2O3, charge -1, SMILES NC(=O)N/C=C\C(=O)[O-]
- H2O (WATER; mnx:WATER), H2O, charge 0, SMILES [H]O[H]

The same reaction in each source database:
- KEGG: Ureidoacrylate + H2O <=> Aminoacrylate + Carbamate
- MetaCyc: (Z)-3-ureidoacrylate + H2O => (Z)-3-aminoacrylate + carbamate + H+
- Rhea: (Z)-3-ureidoacrylate + H2O = (Z)-3-aminoacrylate + carbamate + H(+)
- ModelSEED: H2O + Ureidoacrylate = H+ + Carbamate + Aminoacrylate

Names: ureidoacrylate amidohydrolase; peroxyureidoacrylate/ureidoacrylate amidohydrolase; Ureidoacrylate amidohydrolase; R09980
EC numbers: 3.5.1.110 (ureidoacrylate amidohydrolase)
Source identifiers: KEGG R09980, MetaCyc RXN0-6460, Rhea 31603, ModelSEED rxn16826
MetaNetX MNXR146720
